Organism: Staphylococcus aureus (strain N315)

Sub-pathway: D-glyceraldehyde 3-phosphate and glycerone phosphate from D-glucose
Step 2 of 4: Glucose-6-phosphate isomerase, gene pgi (SA0823), UniProt P99078, EC 5.3.1.9
  alpha-D-glucose 6-phosphate = beta-D-fructose 6-phosphate [RHEA:11816]
  Location: Cytoplasm
  Evidence for the pathway: by sequence model
Step 3 of 4: ATP-dependent 6-phosphofructokinase, gene pfkA (SA1521), UniProt P99165, EC 2.7.1.11
  beta-D-fructose 6-phosphate + ATP = beta-D-fructose 1,6-bisphosphate + ADP + H(+) [RHEA:16109]
  Cofactors: Mg(2+)
  Regulation: Allosterically activated by ADP and other diphosphonucleosides, and allosterically inhibited by phosphoenolpyruvate.
  Location: Cytoplasm
  Function: Catalyzes the phosphorylation of D-fructose 6-phosphate to fructose 1,6-bisphosphate by ATP, the first committing step of glycolysis.
  Evidence for the pathway: by sequence model
Step 4 of 4: Fructose-bisphosphate aldolase, gene fba (SA1927), UniProt P99075, EC 4.1.2.13
  beta-D-fructose 1,6-bisphosphate = D-glyceraldehyde 3-phosphate + dihydroxyacetone phosphate [RHEA:14729]
  Cofactors: Zn(2+)
  Function: Catalyzes the aldol condensation of dihydroxyacetone phosphate (DHAP or glycerone-phosphate) with glyceraldehyde 3-phosphate (G3P) to form fructose 1,6-bisphosphate (FBP) in gluconeogenesis and the reverse reaction in glycolysis.
Step 4 of 4: Fructose-bisphosphate aldolase class 1, gene fda (SA2399), UniProt P99117, EC 4.1.2.13
  beta-D-fructose 1,6-bisphosphate = D-glyceraldehyde 3-phosphate + dihydroxyacetone phosphate [RHEA:14729]

Sub-pathway: D-glyceraldehyde 3-phosphate from glycerone phosphate
Step 1 of 1: Triosephosphate isomerase, gene tpiA (SA0729), UniProt P99133, EC 5.3.1.1
  D-glyceraldehyde 3-phosphate = dihydroxyacetone phosphate [RHEA:18585]
  Location: Cytoplasm
  Evidence for the pathway: by sequence model

Sub-pathway: pyruvate from D-glyceraldehyde 3-phosphate
Step 1 of 5: Glyceraldehyde-3-phosphate dehydrogenase 1, gene gapA1 (SA0727), UniProt P99136, EC 1.2.1.12
  D-glyceraldehyde 3-phosphate + phosphate + NAD(+) = (2R)-3-phospho-glyceroyl phosphate + NADH + H(+) [RHEA:10300]
  Location: Cytoplasm
  Evidence for the pathway: curator inference
Step 1 of 5: Glyceraldehyde-3-phosphate dehydrogenase 2, gene gapA2 (SA1510), UniProt P99067, EC 1.2.1.12
  D-glyceraldehyde 3-phosphate + phosphate + NAD(+) = (2R)-3-phospho-glyceroyl phosphate + NADH + H(+) [RHEA:10300]
  Location: Cytoplasm
  Evidence for the pathway: curator inference
Step 2 of 5: Phosphoglycerate kinase, gene pgk (SA0728), UniProt P99135, EC 2.7.2.3
  (2R)-3-phosphoglycerate + ATP = (2R)-3-phospho-glyceroyl phosphate + ADP [RHEA:14801]
  Location: Cytoplasm
Step 3 of 5: 2,3-bisphosphoglycerate-dependent phosphoglycerate mutase, gene gpmA (SA2204), UniProt P99153, EC 5.4.2.11
  (2R)-2-phosphoglycerate = (2R)-3-phosphoglycerate [RHEA:15901]
  Function: Catalyzes the interconversion of 2-phosphoglycerate and 3-phosphoglycerate.
  Evidence for the pathway: by sequence model
Step 3 of 5: 2,3-bisphosphoglycerate-independent phosphoglycerate mutase, gene gpmI (SA0730), UniProt P64270, EC 5.4.2.12
  (2R)-2-phosphoglycerate = (2R)-3-phosphoglycerate [RHEA:15901]
  Cofactors: Mn(2+)
  Evidence for the pathway: by sequence model
Step 4 of 5: Enolase, gene eno (SA0731), UniProt P99088, EC 4.2.1.11
  (2R)-2-phosphoglycerate = phosphoenolpyruvate + H2O [RHEA:10164]
  Cofactors: Mg(2+)
  Location: Cytoplasm. Secreted. Cell surface
  Function: Catalyzes the reversible conversion of 2-phosphoglycerate (2-PG) into phosphoenolpyruvate (PEP). It is essential for the degradation of carbohydrates via glycolysis.
  Evidence for the pathway: by sequence model
Step 5 of 5: Pyruvate kinase, gene pyk (SA1520), UniProt Q7A559, EC 2.7.1.40
  pyruvate + ATP = phosphoenolpyruvate + ADP + H(+) [RHEA:18157]
  Cofactors: Mg(2+), K(+)

Pathway: glycolysis (carbohydrate degradation) in Staphylococcus aureus (strain N315).
